microRNA: hsa-miR-520a-3p
Species: Homo sapiens
Database: DIANA-TarBase

Experimentally supported targets (38):
- ADAM9 (ADAM metallopeptidase domain 9)
- AKTIP (AKT interacting protein)
- BTG1 (BTG anti-proliferation factor 1)
- BZW1 (basic leucine zipper and W2 domains 1)
- CCND2 (cyclin D2)
- CENPN (centromere protein N)
- CFLAR (CASP8 and FADD like apoptosis regulator)
- CRIM1 (cysteine rich transmembrane BMP regulator 1)
- CSF1 (colony stimulating factor 1)
- CXCL8 (C-X-C motif chemokine ligand 8)
- DAPK1 (death associated protein kinase 1)
- DDX21 (DExD-box helicase 21)
- DYNLL2 (dynein light chain LC8-type 2)
- DYNLT3 (dynein light chain Tctex-type 3)
- EBNA1BP2 (EBNA1 binding protein 2)
- EEF2 (eukaryotic translation elongation factor 2)
- FBXO25 (F-box protein 25)
- G6PC2 (glucose-6-phosphatase catalytic subunit 2)
- GATAD1 (GATA zinc finger domain containing 1)
- HOOK1 (hook microtubule tethering protein 1)
- KIF13A (kinesin family member 13A)
- KMT2A (lysine methyltransferase 2A)
- MAP3K2 (mitogen-activated protein kinase kinase kinase 2)
- MAPK9 (mitogen-activated protein kinase 9)
- MARCHF5 (membrane associated ring-CH-type finger 5)
- MAST4 (microtubule associated serine/threonine kinase family member 4)
- NDUFS2 (NADH:ubiquinone oxidoreductase core subunit S2)
- NUP98 (nucleoporin 98 and 96 precursor)
- PKD2 (polycystin 2, transient receptor potential cation channel)
- PLOD2 (procollagen-lysine,2-oxoglutarate 5-dioxygenase 2)
- PPARGC1A (PPARG coactivator 1 alpha)
- RBM3 (RNA binding motif protein 3)
- RHOC (ras homolog family member C)
- SLC30A7 (solute carrier family 30 member 7)
- STX16 (syntaxin 16)
- TRAM1 (translocation associated membrane protein 1)
- ZNF827 (zinc finger protein 827)
- ZNFX1 (zinc finger NFX1-type containing 1)
